Fkbp1b (MGI:MGI:1336205)
GO-CAM causal activity model. Organism: Mus musculus.

Annotated activities:
- Fkbp1b has FK506 binding [direct assay: PMID 14592808]
- Fkbp1b acts causally upstream of or within regulation of release of sequestered calcium ion into cytosol by sarcoplasmic reticulum [mutant phenotype: PMID 16672364, PMID 19578067]
- Fkbp1b acts causally upstream of or within release of sequestered calcium ion into cytosol [mutant phenotype: PMID 15024040]
- Fkbp1b acts causally upstream of or within negative regulation of insulin secretion involved in cellular response to glucose stimulus [mutant phenotype: PMID 19805579]
- Fkbp1b acts causally upstream of or within T cell proliferation [mutant phenotype: PMID 14605212]
- Fkbp1b acts causally upstream of or within neuronal action potential propagation [mutant phenotype: PMID 14605212]
- Fkbp1b acts causally upstream of or within response to glucose [mutant phenotype: PMID 18466757]
- Fkbp1b acts causally upstream of or within positive regulation of cytosolic calcium ion concentration (occurs in islets of Langerhans) [mutant phenotype: PMID 19805579]
- Fkbp1b acts causally upstream of or within insulin secretion [mutant phenotype: PMID 18466757]
- Fkbp1b acts causally upstream of or within regulation of heart rate [mutant phenotype: PMID 16672364]
- Fkbp1b acts causally upstream of or within smooth muscle contraction [mutant phenotype: PMID 14592808]
- Fkbp1b has peptidyl-prolyl cis-trans isomerase activity [direct assay: PMID 16481613]
- Fkbp1b has protein binding; input Ryr2 [physical interaction: PMID 14592808]
- Fkbp1b has transmembrane transporter binding; input Ryr2; occurs in cardiac muscle cell; occurs in heart [physical interaction: PMID 21788490]
Other statements:
- Fkbp1b (located in sarcoplasmic reticulum (part of ON-bipolar cell; part of heart)) [direct assay: PMID 21788490]
- Fkbp1b (located in sarcoplasmic reticulum (part of cardiac muscle cell; part of ventricle cardiac muscle)) [direct assay: PMID 19578067]
- Fkbp1b (located in sarcoplasmic reticulum membrane) [direct assay: PMID 14592808]